RHEA:39123: (2E,6Z,9Z,12Z,15Z,18Z,21Z)-tetracosaheptaenoyl-CoA + H2O = (S)-3-hydroxy-(6Z,9Z,12Z,15Z,18Z,21Z)-tetracosahexaenoyl-CoA

Left side:
- (2E,6Z,9Z,12Z,15Z,18Z,21Z)-tetracosaheptaenoyl-CoA [(2E,6Z,9Z,12Z,15Z,18Z,21Z)-tetracosaheptaenoyl-CoA(4−)]: CHEBI:76360; formula C45H64N7O17P3S, charge -4; SMILES CC/C=C\C/C=C\C/C=C\C/C=C\C/C=C\C/C=C\CC/C=C/C(=O)SCCNC(=O)CCNC(=O)[C@H](O)C(C)(C)COP(=O)([O-])OP(=O)([O-])OC[C@H]1O[C@@H](n2cnc3c(N)ncnc32)[C@H](O)[C@@H]1OP(=O)([O-])[O-]
- H2O [water]: CHEBI:15377; formula H2O, charge 0; SMILES O
Right side:
- (S)-3-hydroxy-(6Z,9Z,12Z,15Z,18Z,21Z)-tetracosahexaenoyl-CoA [(3S,6Z,9Z,12Z,15Z,18Z,21Z)-3-hydroxytetracosahexaenoyl-CoA(4−)]: CHEBI:76356; formula C45H66N7O18P3S, charge -4; SMILES CC/C=C\C/C=C\C/C=C\C/C=C\C/C=C\C/C=C\CC[C@H](O)CC(=O)SCCNC(=O)CCNC(=O)[C@H](O)C(C)(C)COP(=O)([O-])OP(=O)([O-])OC[C@H]1O[C@@H](n2cnc3c(N)ncnc32)[C@H](O)[C@@H]1OP(=O)([O-])[O-]
Reaction SMILES (left to right): CC/C=C\C/C=C\C/C=C\C/C=C\C/C=C\C/C=C\CC/C=C/C(=O)SCCNC(=O)CCNC(=O)[C@H](O)C(C)(C)COP(=O)([O-])OP(=O)([O-])OC[C@H]1O[C@@H](N2C=NC3=C2N=CN=C3N)[C@H](O)[C@@H]1OP(=O)([O-])[O-].[H]O[H]>>CC/C=C\C/C=C\C/C=C\C/C=C\C/C=C\C/C=C\CC[C@H](O)CC(=O)SCCNC(=O)CCNC(=O)[C@H](O)C(C)(C)COP(=O)([O-])OP(=O)([O-])OC[C@H]1O[C@@H](N2C=NC3=C2N=CN=C3N)[C@H](O)[C@@H]1OP(=O)([O-])[O-]
Status: approved, chemically balanced.
Gene Ontology function: GO:0018812 3-hydroxyacyl-CoA dehydratase activity
Cross-references: MetaCyc RXN-16135
Specific form of: a (3S)-3-hydroxyacyl-CoA = a (2E)-enoyl-CoA + H2O (RHEA:16105)

Literature: PMID:10903473
